NHS (Homo sapiens): relations recorded in Comparative Toxicogenomics Database
Gene-to-gene relations here were derived automatically, often by joining two papers through a shared chemical. They need not mean that one gene acts on the other.

NHS has its expression controlled by EGF [PMID 24758408]; NOG [PMID 27188386].
NHS has its state changed by CXCL8 [PMID 25435355, 28238931]; HSPA1A [PMID 25435355, 31730894].
NHS is affected by 17beta-estradiol [PMID 24758408, 31614463]; 2,3,7,8-tetrachlorodibenzodioxine [PMID 22574217]; N(alpha)-methyl-L-tryptophan [PMID 31054353]; S-(1,2-dichlorovinyl)-L-cysteine [PMID 35811015]; aflatoxin B1 [PMID 27153756]; all-trans-retinoic acid [PMID 23724009]; aristolochic acid A [PMID 33212167]; benzo[a]pyrene [PMID 25435355, 27901495]; benzo[e]pyrene [PMID 30157460]; bisphenol A [PMID 25181051, 31601247, 36232920]; butanal [PMID 26079696]; calcitriol [PMID 16002434]; cisplatin [PMID 19561079, 27392435]; crocidolite asbestos [PMID 18687144, 29523930]; dioxygen [PMID 26516004]; dorsomorphin [PMID 27188386]; doxorubicin [PMID 29803840]; ethyl methanesulfonate [PMID 23649840]; fonofos [PMID 22847954]; formaldehyde [PMID 20655997, 23649840]; graphene oxide [PMID 33219560, 33219577]; hydralazine [PMID 17183730]; melphalan [PMID 22363485]; mercury dibromide [PMID 26272509, 27188386]; methapyrilene [PMID 30157460].
NHS is affected by methylmercury chloride [PMID 28001369]; p-chloromercuribenzoic acid [PMID 26272509, 27188386]; paracetamol [PMID 29067470]; parathion [PMID 22847954]; pentanal [PMID 26079696]; pesticide [PMID 27406225]; terbufos [PMID 22847954]; trichostatin A [PMID 24935251]; valproic acid [PMID 17183730, 24935251, 25979313]; zoledronic acid [PMID 24714768].